Menaquinone biosynthesis in Klebsiella pneumoniae subsp. pneumoniae (strain ATCC 700721 / MGH 78578)

Class: Quinol/quinone metabolism

Member: o-succinylbenzoate synthase, gene menC (KPN78578_26150), UniProt A6TBV5, EC 4.2.1.113
  (1R,6R)-6-hydroxy-2-succinyl-cyclohexa-2,4-diene-1-carboxylate = 2-succinylbenzoate + H2O [RHEA:10196]
  Cofactors: a divalent metal cation
  Function: Converts 2-succinyl-6-hydroxy-2,4-cyclohexadiene-1-carboxylate (SHCHC) to 2-succinylbenzoate (OSB).
  Evidence for the pathway: by sequence model
Member: 2-succinyl-5-enolpyruvyl-6-hydroxy-3-cyclohexene-1-carboxylate synthase, gene menD (KPN78578_26180), UniProt A6TBV8, EC 2.2.1.9
  isochorismate + 2-oxoglutarate + H(+) = 5-enolpyruvoyl-6-hydroxy-2-succinyl-cyclohex-3-ene-1-carboxylate + CO2 [RHEA:25593]
  Cofactors: Mg(2+), Mn(2+), thiamine diphosphate
  Evidence for the pathway: by sequence model
Member: 2-succinyl-6-hydroxy-2,4-cyclohexadiene-1-carboxylate synthase, gene menH (KPN78578_26170), UniProt A6TBV7, EC 4.2.99.20
  5-enolpyruvoyl-6-hydroxy-2-succinyl-cyclohex-3-ene-1-carboxylate = (1R,6R)-6-hydroxy-2-succinyl-cyclohexa-2,4-diene-1-carboxylate + pyruvate [RHEA:25597]
  Function: Catalyzes a proton abstraction reaction that results in 2,5-elimination of pyruvate from 2-succinyl-5-enolpyruvyl-6-hydroxy-3-cyclohexene-1-carboxylate (SEPHCHC) and the formation of 2-succinyl-6-hydroxy-2,4-cyclohexadiene-1-carboxylate (SHCHC).
  Evidence for the pathway: by sequence model

Sub-pathway: menaquinol from 1,4-dihydroxy-2-naphthoate
Step 2 of 2: Ubiquinone/menaquinone biosynthesis C-methyltransferase UbiE, gene ubiE (KPN78578_42730), UniProt A6TGL3, EC 2.1.1.163, 2.1.1.201
  a 2-demethylmenaquinol + S-adenosyl-L-methionine = a menaquinol + S-adenosyl-L-homocysteine + H(+) [RHEA:42640]
  a 2-methoxy-6-(all-trans-polyprenyl)benzene-1,4-diol + S-adenosyl-L-methionine = a 5-methoxy-2-methyl-3-(all-trans-polyprenyl)benzene-1,4-diol + S-adenosyl-L-homocysteine + H(+) [RHEA:28286]
  Evidence for the pathway: by sequence model
